Organism: Homo sapiens

Complexes listed under this subunit:
1. TRAF3, [this subunit] [PDB; PDB:1l0a, PDB:1kzz]
2. TRAF1 x3, [this subunit] x3 [PDB, hu.MAP2; PDB:5h10]

Subunit: TANK